# CMPK1
Organism: Homo sapiens
Identifier: P30085
Protein name: UMP-CMP kinase

Regulation collected from pathway and interaction resources:
- Transcription factors without a cited paper, each regulates transcription of CMPK1: STAT1 [KEGG, PAZAR, DoRothEA confidence D]
- hsa-miR-130b-3p targets the mRNA of CMPK1 [miRTarBase; PMID 28414100, 33816278]
- hsa-miR-214 targets the mRNA of CMPK1 [ncRDeathDB; PMID 25593579]
- hsa-miR-214* targets the mRNA of CMPK1 [ncRDeathDB; PMID 25593579]
- Binding partners, no direction known: IRF3 [KEGG]

Intercellular roles and location: intracellular